Pathway figure: Apt functions as a feedback inhibitor of the JAK/STAT pathway in CySCs
Paper: Apontic regulates somatic stem cell numbers in Drosophila testes. Amanda J. Monahan, et al. BMC Dev Biol. 2016;16:5. PMC4799534, F7
Possible Drosophila melanogaster genes, matched automatically to the figure's text: apt, Gsc, gb, Socs36E, mir-279, cyst

Caption: Apt functions as a feedback inhibitor of the JAK/STAT pathway in CySCs. Apontic (Apt) is required in the CySCs as a feedback inhibitor of STAT signaling to promote the CySC to cyst cell transition: see text for details. Apt’s genetic interactions with the STAT-targeting miR-279 and the conserved inhibitor of STAT, Socs36E, suggest it may mediate expression of these targets, as in ovaries. GSC=Germline Stem Cell, CySC=Cyst Stem Cell
